Reaction: H+ + NADPH + O2 + Myristic acid <-> H2O + NADP+ + 14-Hydroxymyristate (SABIO-RK)

Homo sapiens: long-chain fatty acid omega-monooxygenase (EC 1.14.14.80), CYP4V2 (Q6ZWL3). Source: Expression and characterization of CYP4V2 as a fatty acid omega-hydroxylase (PMID 19661213).
  NADPH + Myristic acid + H+ + O2 => H2O + 14-Hydroxymyristate + NADP+